Source: MetaCyc pathway diagram

Processes:
1. D-myo-inositol (1,3,4)-trisphosphate + ATP => ADP + H+ + D-myo-inositol (1,3,4,5)-tetrakisphosphate
   catalysed by: inositol-polyphosphate kinase/phosphatase; ZmIpk; Ins(1,3,4)P3 5-kinase; myo-inositol-1,3,4-trisphosphate 5/6-kinase
2. ATP + D-myo-inositol (1,3,4,5)-tetrakisphosphate => D-myo-inositol 1,3,4,5,6-pentakisphosphate + H+ + ADP
   catalysed by: YDR173C; inositol polyphosphate multiple-kinase 2β; inositol polyphosphate multiple-kinase 2α
3. ATP + D-myo-inositol (1,3,4)-trisphosphate => D-myo-inositol (1,3,4,6)-tetrakisphosphate + ADP + H+
   catalysed by: myo-inositol-1,3,4-trisphosphate 5/6-kinase; inositol-polyphosphate kinase/phosphatase
4. ATP + D-myo-inositol (1,3,4,6)-tetrakisphosphate => D-myo-inositol 1,3,4,5,6-pentakisphosphate + ADP + H+
   catalysed by: inositol-1,3,4,6-tetrakis phosphate 5-kinase; inositol 1,3,4,6-tetrakisphosphate 5-kinase [nuclear lumen]; inositol polyphosphate multiple-kinase 2β; inositol polyphosphate multiple-kinase 2α
5. D-myo-inositol 1,3,4,5,6-pentakisphosphate + ATP => Ins(1,2,3,4,5,6)P6 + H+ + ADP
   catalysed by: inositol-1,3,4,5,6-pentakisphosphate 2-kinase; polyphosphate 2-kinase; Ins(1,4,5,6)P4 2-kinase / Ins(1,3,4,5,6)P5 2-kinase (inhibited by Ca2+, potassium chloride); YDR315C

This is the pathway 1D-myo-inositol hexakisphosphate biosynthesis V (from Ins(1,3,4)P3)

Identifier: PWY-6554
